MNXR186635: reaction in the MetaNetX namespace

Reaction: (Z)-1-(glutathione-S-yl)-2-phenylacetohydroximate (MNXM12636) + Flavin (MNXM729101) + 2 H2O (WATER) = N-benzylformamide (MNXM3065) + glutathione (MNXM490899) + Reduced flavin (MNXM728242) + O2 (MNXM735438)
Not balanced or not checked.
Compounds:
- (Z)-1-(glutathione-S-yl)-2-phenylacetohydroximate (MNXM12636; chebi:136447), C18H23N4O7S, charge -1, SMILES [NH3+][C@@H](CCC(=O)N[C@@H](CS/C(CC1=CC=CC=C1)=N\O)C(=O)NCC(=O)[O-])C(=O)[O-]
- Flavin (MNXM729101; seedM:cpd11630), C12H9N4O2*, charge 0, SMILES [*]N1C2=CC(C)=C(C)C=C2N=C2C(=O)NC(=O)N=C21
- H2O (WATER; mnx:WATER), H2O, charge 0, SMILES [H]O[H]
- N-benzylformamide (MNXM3065; chebi:41117), C8H9NO, charge 0, SMILES O=CNCC1=CC=CC=C1
- glutathione (MNXM490899; chebi:57925), C10H16N3O6S, charge -1, SMILES [NH3+][C@@H](CCC(=O)N[C@@H](CS)C(=O)NCC(=O)[O-])C(=O)[O-]
- Reduced flavin (MNXM728242; seedM:cpd21035), C12H11N4O2*, charge 0, SMILES [*]N1C2=CC(C)=C(C)C=C2NC2C(=O)NC(=O)N=C21
- O2 (MNXM735438; chebi:15379), O2, charge 0, SMILES O=O

The same reaction in each source database:
- ModelSEED rxn46004: O2 + GSH + N-Benzylformamide + Reduced flavin = 2 H2O + H+ + Flavin + S-[(Z)-Phenylacetohydroximoyl]-L-glutathione
